pdcl3 (ZFIN:ZDB-GENE-040322-1)
GO-CAM causal activity model. Organism: Danio rerio.

Annotated activities:
- pdcl3 acts causally upstream of or within angiogenesis [mutant phenotype: PMID 26059764]